DNA polymerase theta
KEGG ortholog K02349
Symbol: POLQ
EC: 2.7.7.7

## Functional classification
  KEGG Orthology (KO) > Brite Hierarchies > Protein families: genetic information processing > DNA repair and recombination proteins
  Enzymes > 2. Transferases > 2.7  Transferring phosphorus-containing groups > 2.7.7  Nucleotidyltransferases > 2.7.7.7  DNA-directed DNA polymerase
  DNA repair and recombination proteins > Eukaryotic type > Other factors with a suspected DNA repair function > DNA polymerases
  DNA polymerases [br01612.html] > DNA polymerases in prokaryotes, eukaryotes and viruses

## Genes in model organisms
  Homo sapiens (human): POLQ
  Mus musculus (house mouse): Polq
  Drosophila melanogaster (fruit fly): PolQ
  Caenorhabditis elegans (nematode): polq-1
  Arabidopsis thaliana (thale cress): AT4G32700
  Rattus norvegicus (rat): Polq
  Danio rerio (zebrafish): polq
  Oryza sativa japonica (Japanese rice): 9271500

## Cross-references
  GO: 0016452

## References
  Seki M et al. POLQ (Pol theta), a DNA polymerase and DNA-dependent ATPase in human cells. Nucleic Acids Res 31:6117-26 (2003) doi:10.1093/nar/gkg814
